Pathway: malonyl-CoA biosynthesis
Organism: Salmonella dublin (strain CT_02021853)

Class: Lipid metabolism

Sub-pathway: malonyl-CoA from acetyl-CoA
Step 1 of 1: Acetyl-coenzyme A carboxylase carboxyl transferase subunit alpha, gene accA (SeD_A0254), UniProt B5FJ32, EC 2.1.3.15
  N(6)-carboxybiotinyl-L-lysyl-[protein] + acetyl-CoA = N(6)-biotinyl-L-lysyl-[protein] + malonyl-CoA [RHEA:54728]
  Location: Cytoplasm
  Evidence for the pathway: by sequence model
Step 1 of 1: Acetyl-coenzyme A carboxylase carboxyl transferase subunit beta, gene accD (SeD_A2717), UniProt B5FPL0, EC 2.1.3.15
  N(6)-carboxybiotinyl-L-lysyl-[protein] + acetyl-CoA = N(6)-biotinyl-L-lysyl-[protein] + malonyl-CoA [RHEA:54728]
  Cofactors: Zn(2+)
  Location: Cytoplasm
  Function: Component of the acetyl coenzyme A carboxylase (ACC) complex. Biotin carboxylase (BC) catalyzes the carboxylation of biotin on its carrier protein (BCCP) and then the CO(2) group is transferred by the transcarboxylase to acetyl-CoA to form malonyl-CoA.
  Evidence for the pathway: by sequence model
